Curated chemical-gene interactions, Comparative Toxicogenomics Database
Organism: organism not stated

The compound binds to protein:
- ABCB1 (PMID 10783826)

The compound metabolite binds to protein:
- ABCB1 (PMID 10783826)

The compound results in increased expression of:
- CYP1A2 (PMID 8930576)

The compound results in decreased activity of protein:
- CYP3A4 (PMID 16988209)

Interactions in context:
- CYP2C19 protein results in increased metabolism of the compound (PMID 11773867)
- the compound binds to and results in decreased activity of HRH2 protein (PMID 15995512)

Compound: Omeprazole (MeSH D009853)
